ynbA to glnA operon
Bacillus subtilis 168, SubtiWiki

Genes in order:
1. ynbA (BSU_17430): GTP-binding protein, ribosome-splitting factor
2. ynbB (BSU_17440): putative C-S lyase
3. glnR (BSU_17450): transcription repressor (MerR family)
4. glnA (BSU_17460): glutamine synthetase, trigger enzyme
